Drug group: Sofinicline
KEGG drug group DG01286

Class:
* Neuropsychiatric agent
* DG01571  Nicotinic cholinergic receptor partial agonist

Members:
* D09382  Sofinicline (USAN)
* D09383  Sofinicline benzenesulfonate (USAN)
